# The Arsenite-Antimonite (ArsB) Efflux Family (TC 2.A.45)

Transporter Classification Database family. Class 2: Electrochemical Potential-driven Transporters; subclass 2.A: Porters (uniporters, symporters, antiporters). Superfamily: IT Superfamily.

Arsenite resistance (Ars) efflux pumps of bacteria consist either of two proteins (ArsB, the integral membrane constituent with twelve transmembrane spanners), and ArsA (the ATP-hydrolyzing, transport energizing subunit, as for the chromosomally-encoded E. coli system), or of one protein (the ArsB integral membrane protein of the plasmid-encoded Staphylococcus system) (Rensing et al., 1999; Rosen, 1996; Xu et al., 1998). ArsA proteins have two ATP binding domains and probably arose by a tandem gene duplication event. ArsB proteins all possess twelve transmembrane spanners and may also have arisen by a tandem gene duplication event. Structurally, the Ars pumps resemble ABC-type efflux pumps, but there is no significant sequence similarity between the Ars and ABC pumps. When only ArsB is present, the system operates by a pmf-dependent mechanism, and consequently belongs in TC subclass 2.A. When ArsA is also present, ATP hydrolysis drives efflux, and consequently the system belongs in TC subclass 3.A. ArsB therefore appears twice in the TC system but ArsA appears only once. These pumps actively expel both arsenite and antimonite.

Homologues of ArsB are found in Gram-negative and Gram-positive bacteria as well as cyanobacteria, and several paralogues are sometimes found in a single organism. Homologues are also found in archaea and eukarya. Among the distant homologues found in eukaryotes are members of the DASS family (TC #2.A.47) including the rat renal Na+:sulfate cotransporter (spQ07782) and the human renal Na+:dicarboxylate cotransporter (gbU26209). ArsB proteins are therefore members of a superfamily (called the IT (ion transporter) superfamily) (Prakash et al., 2003; Rabus et al., 1999). However, ArsB has uniquely gained the ability to function in conjunction with ArsA in order to couple ATP hydrolysis to anion efflux.

A unique member of the ArsB family is the rice silicon (silicate) efflux pump, Lsi2 (2.A.45.2.4). The silicon uptake systems, Lsi1 (1.A.8.12.2), and Lsi2 are expressed in roots, on the plasma membranes of cells in both the exodermis and the endodermis. In contrast to Lsi1, which is localized on the distal side, Lsi2 is localized on the proximal side of the same cells. Thus these cells have an influx transporter on one side and an efflux transporter on the other side of the cell to permit the effective transcellular transport of the nutrient.

ArsA homologues are found in bacteria, archaea and eukarya (both animals and plants), but there are far fewer of them in the databases than ArsB proteins, suggesting that many ArsB homologues function by a pmf-dependent mechanism, probably an arsenite:H+ antiport mechanism (Meng et al., 2004). ArsA proteins are homologous to nitrogenase iron (NifH) proteins 2 of bacteria and to protochlorophyllide reductase iron sulfur ATP-binding proteins of cyanobacteria, algae and plants.

The overall reaction catalyzed by ArsB (presumably by uniport) is:

Arsenite or Antimonite (in) Arsenite or Antimonite (out).

The overall reaction catalyzed by Lsi2 is:

silicate (in) → silicate (out)